Insulin-like growth factor receptor signaling pathway 3 (Mouse)
GO-CAM causal activity model. Organism: Mus musculus.
Sourced from: gomodel:R-HSA-2404192, gomodel:R-HSA-2428928, gomodel:R-HSA-109704, gomodel:R-HSA-112399 and gomodel:R-HSA-165158.

Activities:
1. receptor ligand activity, enabled by Igf1 [sequence orthology: PMID 32439763]
   part of: insulin-like growth factor receptor signaling pathway [PMID 32439763]
   directly positively regulates (+) step 2 (Igf1r insulin-like growth factor receptor activity) [sequence orthology: PMID 32439763]

2. insulin-like growth factor receptor activity, enabled by Igf1r [direct assay: PMID 32439763]
   part of: insulin-like growth factor receptor signaling pathway [PMID 32439763]
   directly positively regulates (+) step 3 (Igf1r protein tyrosine kinase activity)

3. protein tyrosine kinase activity, enabled by Igf1r [mutant phenotype: PMID 12483226]
   part of: insulin-like growth factor receptor signaling pathway [PMID 12483226]
   directly positively regulates (+) step 4 (Irs1 transmembrane receptor protein tyrosine kinase adaptor activity) [mutant phenotype: PMID 12483226]

4. transmembrane receptor protein tyrosine kinase adaptor activity, enabled by Irs1 [direct assay, mutant phenotype: PMID 11784871, PMID 12483226]
   part of: insulin-like growth factor receptor signaling pathway [PMID 12483226, PMID 7969452]
   directly positively regulates (+) step 5 (Pik3r1 kinase activator activity) [mutant phenotype: PMID 7969452]

5. kinase activator activity, enabled by Pik3r1 [mutant phenotype: PMID 11784871]
   part of: insulin-like growth factor receptor signaling pathway [PMID 11784871]
   directly positively regulates (+) step 6 (Pik3ca 1-phosphatidylinositol-3-kinase activity)

6. 1-phosphatidylinositol-3-kinase activity, enabled by Pik3ca [direct assay: PMID 11784871]
   part of: insulin-like growth factor receptor signaling pathway [PMID 11784871]
   directly positively regulates (+) step 7 (Pdpk1 3-phosphoinositide-dependent protein kinase activity) [mutant phenotype: PMID 11784871, PMID 15116068]

7. 3-phosphoinositide-dependent protein kinase activity, enabled by Pdpk1 [direct assay, mutant phenotype: PMID 15116068, PMID 16642023]
   part of: insulin-like growth factor receptor signaling pathway [PMID 23472139, PMID 33377210]
   directly positively regulates (+) step 8 (Akt1 protein serine kinase activity) [mutant phenotype: PMID 16642023]

8. protein serine kinase activity, enabled by Akt1 [direct assay: PMID 11784871]
   part of: insulin-like growth factor receptor signaling pathway [PMID 11784871, PMID 32439763]

Gene products: Akt1, Igf1, Igf1r, Irs1, Pdpk1, Pik3ca, Pik3r1